Pathway figure: EZH2 Dysregulation and Its Oncogenic Role in Human Cancers
Paper: EZH2 Dysregulation and Its Oncogenic Role in Human Cancers. Shiv Verma, et al. Cancers (Basel). 2025 Oct;17(19). PMC12523533, F3
Possible Homo sapiens genes, matched automatically to the figure's text: AKT1, AKT2, AKT3, PIK3CA, PIK3CB, PIK3CD, PIK3CG, PIK3R3, PIK3R4, PIK3R5, PIK3R6, PIK3R1, PIK3R2, KRAS, HRAS, NRAS, MAPK1, MAPK3, MAPK11, MAPK12, MAPK13, MAPK14, MAPK8, MAPK9, MAPK10, EZH2, H1-0, H1-1, H1-2, H1-3, H1-4, H1-5, H1-6, H1-7, H1-8, H1-10, H2AB1, H2AJ, H2AZ2, H2AX, MACROH2A1, MACROH2A2, H2AZ1, H2AC1, H2AC6, H2AC7, H2AC12, H2AC14, H2AC21, H2AC20, H2AC25, H2BC1, H2BC3, H2BC5, H2BC9, H2BC11, H2BC12, H2BC13, H2BC14, H2BC15, H2BC17, H2BC18, H2BC19P, H2BC20P, H2BC21, H2BC26, H2BC12L, H2BW2, H2BW1, H3-4, H3-5, H4C7, WNT1, WNT2, WNT2B, WNT3, WNT3A, WNT4, WNT6, WNT7A, WNT7B, WNT8A, WNT8B, WNT9A, WNT9B, WNT10A, WNT10B, WNT11, WNT16, WNT5A, WNT5B, CTNNB1

Caption: EZH2 overexpression and aberrant activity arise through multiple mechanisms, including genetic alterations, transcriptional upregulation, epigenetic deregulation, signaling pathway activation, post-transcriptional regulation, and post-translational modifications. Together, these processes enhance EZH2 expression and activity, promoting cancer initiation and progression
